Wnt/Beta-catenin signaling Ctenophore pathway
Genomic insights into Wnt signaling in an early diverging metazoan, the ctenophore Mnemiopsis leidyi. Kevin Pang, et al. EvoDevo. 2010;1:10-10. PMC2959043, F3

Overview of Wnt/β-catenin signaling Ctenophore pathway. (A) When Wnt signaling is inactive, cytoplasmic β-catenin protein is bound by the 'destruction complex' of axin, glycogen synthase kinase 3 (GSK-3) and adenomatous polyposis coli (APC). While sequestered, GSK-3 phosphorylates β-catenin, which targets β-catenin for ubiquitination and degradation. (B) In the presence of a Wnt ligand, the pathway is activated. Wnt binds to the seven-transmembrane receptor Frizzled and its co-receptor lipoprotein receptor-related protein 5/6 (LRP5/6), which causes Dishevelled (Dsh) to be activated. Dsh inhibits GSK-3, thereby allowing β-catenin to accumulate in the cytoplasm. Eventually, β-catenin gets translocated to the nucleus, where it interacts with the transcription factor T-cell-specific transcription factor/lymphoid enhancer binding factor (TCF/LEF) to activate target genes. The diffusible antagonists (Secreted Frizzled-related (Sfrp), Dickkopf (DKK), Wnt Inhibitory Factor (WIF) and Cerberus (CER)) can modulate Wnt activity by preventing the binding of Wnt to its receptors.

Candidate Homo sapiens genes, from OCR of the figure and alias matching: CTNNB1, APC, LRP6, LRP5
